bradykinin, des-Arg(9)-
organism not stated, Comparative Toxicogenomics Database, MeSH C024626

Bradykinin, des-Arg(9)- results in decreased activity of protein:
- BDKRB1 (PMID 15576455)

Bradykinin, des-Arg(9)- results in increased activity of protein:
- BDKRB1 (PMID 10204687)

Interactions in context:
- bradykinin, des-Arg(9)- binds to and results in increased activity of BDKRB1 protein (PMID 24380835)
